Reaction: DNA containing thymine glycol <-> DNA + Thymine glycol (SABIO-RK)

Homo sapiens: DNA-(apurinic or apyrimidinic site) lyase (EC 4.2.99.18), NTHL1 (P78549). Source: Excision of products of oxidative DNA base damage by human NTH1 protein (PMID 9890904).
  - DNA containing thymine glycol => Thymine glycol + DNA; rate law Michaelis-Menten; recombinant; pH 7.4, 37 °C; Km(DNA containing thymine glycol) 1.101e-06 ± 2.11e-07 M, kcat 0.0002883 ± 5.333e-05 s^-1, concentration(DNA containing thymine glycol) 0.9091 mg/ml, kcat/Km(DNA containing thymine glycol) 261.7 ± 50 M^-1 s^-1, concentration(unknown compound) 4.52e-07 M
  - DNA containing thymine glycol => Thymine glycol + DNA; rate law Michaelis-Menten; recombinant; pH 7.4, 37 °C; kcat 0.00094 ± 0.0001617 s^-1, concentration(unknown compound) 4.52e-07 M, concentration(DNA containing thymine glycol) 0.9091 mg/ml, kcat/Km(DNA containing thymine glycol) 243.3 ± 41.67 M^-1 s^-1, Km(DNA containing thymine glycol) 3.864e-06 ± 5.87e-07 M
  - DNA containing thymine glycol => DNA + Thymine glycol; rate law Michaelis-Menten; recombinant; pH 7.4, 37 °C; kcat/Km(DNA containing thymine glycol) 218.3 ± 23.33 M^-1 s^-1, kcat 0.0007517 ± 7.833e-05 s^-1, concentration(unknown compound) 4.52e-07 M, concentration(DNA containing thymine glycol) 0.9091 mg/ml, Km(DNA containing thymine glycol) 3.438e-06 ± 3.3e-07 M
  - DNA containing thymine glycol => Thymine glycol + DNA; rate law Michaelis-Menten; recombinant; pH 7.4, 37 °C; kcat/Km(DNA containing thymine glycol) 430 ± 35 M^-1 s^-1, Km(DNA containing thymine glycol) 1.92e-06 ± 1.63e-07 M, concentration(unknown compound) 4.52e-07 M, concentration(DNA containing thymine glycol) 0.9091 mg/ml, kcat 0.000825 ± 6.667e-05 s^-1